Organism: Prochlorococcus marinus (strain MIT 9515)

Sub-pathway: UDP from UMP (UMPK route)
Step 1 of 1: Uridylate kinase, gene pyrH (P9515_05861), UniProt A2BVI4, EC 2.7.4.22
  UMP + ATP = UDP + ADP [RHEA:24400]
  Regulation: Inhibited by UTP.
  Location: Cytoplasm
  Evidence for the pathway: by sequence model

Sub-pathway: CTP from UDP
Step 2 of 2: CTP synthase, gene pyrG (P9515_18801), UniProt A2BZ76, EC 6.3.4.2
  UTP + L-glutamine + ATP + H2O = CTP + L-glutamate + ADP + phosphate + 2 H(+) [RHEA:26426]
  L-glutamine + H2O = L-glutamate + NH4(+) [RHEA:15889]
  UTP + NH4(+) + ATP = CTP + ADP + phosphate + 2 H(+) [RHEA:16597]
  Regulation: Allosterically activated by GTP, when glutamine is the substrate; GTP has no effect on the reaction when ammonia is the substrate. The allosteric effector GTP functions by stabilizing the protein conformation that binds the tetrahedral intermediate(s) formed during glutamine hydrolysis. Inhibited by the product CTP, via allosteric rather than competitive inhibition.
  Evidence for the pathway: by sequence model

Pathway: CTP biosynthesis via de novo pathway (pyrimidine metabolism) in Prochlorococcus marinus (strain MIT 9515).
